Curated chemical-gene interactions, Comparative Toxicogenomics Database
Organism: Xenopus laevis

Interactions in context:
- the compound inhibits the reaction [[6-fluorotestosterone co-treated with Norgestrel] binds to and results in increased activity of AR.L protein] (PMID 33049310)
- the compound binds to and results in increased activity of ESR1.L protein (PMID 33049310)
- the compound binds to and results in increased activity of ESR2.L protein (PMID 33049310)

Compound: DDT (MeSH D003634)
